MNXR165139: reaction in the MetaNetX namespace

Reaction: a reduced flavin (MNXM728238) + O2 (MNXM735438) + N-(8'-hydroxygeranyl)-L-glutamate (MNXM819556) = an oxidized flavin (MNXM729100) + N-(8'-oxogeranyl)-L-glutamate (MNXM819557) + 2 H2O (WATER)
Not balanced or not checked.
EC numbers: 1.14.14

The same reaction in each source database:
- MetaCyc RXN-20903: N-(8'-hydroxylgeranyl)-L-glutamate + dioxygen + a reduced [NADPH-hemoprotein reductase] => N-(8'-oxogeranyl)-L-glutamate + an oxidized [NADPH-hemoprotein reductase] + 2 H2O
